Pathway figure: MALT-1 mediates IL-17 neural signaling to regulate C. elegans behavior, immunity and longevity
Paper: MALT-1 mediates IL-17 neural signaling to regulate C. elegans behavior, immunity and longevity. Sean M. Flynn, et al. Nat Commun. 2020;11:2099. PMC7190641, F9
Text mining of the figure suggests these Caenorhabditis elegans genes: ilc-17.1, malt-1, ilcr-1, ilcr-2, ctl-1, pik-1, nfki-1, tir-1

Caption: a Activation of nematode IL-17Rs ILCR-1 and ILCR-2 engages ACTL-1, the C. elegans ACT1-like adapter, probably via their SEFIR domains. ACTL-1 recruits the C. elegans IRAK and MALT1 homologs to form the ACT1-IRAK-MALT1 signalosome in the cytoplasm. This serves a scaffolding function to recruit IκBζ/NFKI-1, and modulate its actvity by an unknown mechanism. NFKI-1 probably orchestrates changes in the transcriptome of RMG and other cells. MALT1-mediated cleavage of unknown substrate(s) positively regulates NFKI-1 signaling. In parallel to this pathway, MALT-1 forms a complex of unknown function with TIR-1/SARM1, and with multiple RNA-binding proteins. b ILCR receptors and downstream signaling components including MALT-1 are expressed in many neurons. This neuronal signaling cassette alters associative learning, as well as O2-escape behaviors, and suppresses lifespan and immunity.
